DTTP biosynthesis in Escherichia fergusonii (strain ATCC 35469 / DSM 13698 / CCUG 18766 / IAM 14443 / JCM 21226 / LMG 7866 / NBRC 102419 / NCTC 12128 / CDC 0568-73)

Class: Pyrimidine metabolism

Member: Thymidylate synthase, gene thyA (EFER_2760), UniProt B7LNI2, EC 2.1.1.45
  dUMP + (6R)-5,10-methylene-5,6,7,8-tetrahydrofolate = 7,8-dihydrofolate + dTMP [RHEA:12104]
  Location: Cytoplasm
  Evidence for the pathway: by sequence model
